MAPK targets/ Nuclear events mediated by MAP kinases

Organism: Homo sapiens
Source: Reactome R-HSA-450282

Parent pathway: MAP kinase activation
Sub-pathways:
- Activation of the AP-1 family of transcription factors
- CREB phosphorylation
- ERK/MAPK targets

MAPKs are protein kinases that, once activated, phosphorylate their specific cytosolic or nuclear substrates at serine and/or threonine residues. Such phosphorylation events can either positively or negatively regulate substrate, and thus entire signaling cascade activity.
The major cytosolic target of activated ERKs are RSKs (90 kDa Ribosomal protein S6 Kinase). Active RSKs translocates to the nucleus and phosphorylates such factors as c-Fos(on Ser362), SRF (Serum Response Factor) at Ser103, and CREB (Cyclic AMP Response Element-Binding protein) at Ser133. In the nucleus activated ERKs phosphorylate many other targets such as MSKs (Mitogen- and Stress-activated protein kinases), MNK (MAP interacting kinase) and Elk1 (on Serine383 and Serine389). ERK can directly phosphorylate CREB and also AP-1 components c-Jun and c-Fos. Another important target of ERK is NF-KappaB. Recent studies reveals that nuclear pore proteins are direct substrates for ERK (Kosako H et al, 2009). Other ERK nuclear targets include c-Myc, HSF1 (Heat-Shock Factor-1), STAT1/3 (Signal Transducer and Activator of Transcription-1/3), and many more transcription factors.
Activated p38 MAPK is able to phosphorylate a variety of substrates, including transcription factors STAT1, p53, ATF2 (Activating transcription factor 2), MEF2 (Myocyte enhancer factor-2), protein kinases MSK1, MNK, MAPKAPK2/3, death/survival molecules (Bcl2, caspases), and cell cycle control factors (cyclin D1).
JNK, once activated, phosphorylates a range of nuclear substrates, including transcription factors Jun, ATF, Elk1, p53, STAT1/3 and many other factors. JNK has also been shown to directly phosphorylate many nuclear hormone receptors. For example, peroxisome proliferator-activated receptor 1 (PPAR-1) and retinoic acid receptors RXR and RAR are substrates for JNK. Other JNK targets are heterogeneous nuclear ribonucleoprotein K (hnRNP-K) and the Pol I-specific transcription factor TIF-IA, which regulates ribosome synthesis. Other adaptor and scaffold proteins have also been characterized as nonnuclear substrates of JNK.
PMID: 17158707, 12471242, 19767751, 16393692, 17637696

Participating genes (sub-pathways included) (31): ATF1, ATF2, CREB1, DUSP3, DUSP4, DUSP6, DUSP7, ELK1, FOS, JUN, MAPK1, MAPK10, MAPK11, MAPK14, MAPK3, MAPK7, MAPK8, MAPK9, MAPKAPK2, MEF2A, MEF2C, PPP2CA, PPP2CB, PPP2R1A, PPP2R1B, PPP2R5D, RPS6KA1, RPS6KA2, RPS6KA3, RPS6KA5, VRK3